Kinase or kinase group: CSF1R (colony stimulating factor 1 receptor)
Species: Mus musculus
Database: Phospho.ELM

Substrates and sites (1):
- Csf1r (colony stimulating factor 1 receptor): Y697 PGQDSEGDSSYKNIHLEKKYV; Y706 SYKNIHLEKKYVRRDSGFSSQ; Y721 SGFSSQGVDTYVEMRPVSTSS; Y807 LARDIMNDSNYVVKGNARLPV; Y921 QARLERRDQDYANLPSSGGSS; Y974 IAQPLLQPNNYQFC; PMID 11297560, 2160591, 8981370, 1833648, 9380408, 11850825
